glutamine (Q) dependent Nad+ Synthetase (Glutamine-dependent NAD(+) synthetase, QNS1, UniProt P38795)

Organism: Saccharomyces cerevisiae S288C
EC: 6.3.5.1

Reactions catalysed:
Adenosine triphosphate + Nicotinic acid adenine dinucleotide + Water + L-Glutamine => NAD + Hydrogen Ion + Adenosine monophosphate + Pyrophosphate + L-Glutamic acid